Published model iJS747: Cell Wall/Membrane/Envelope Metabolism
Organism: Geobacter sulfurreducens PCA
2 reactions and 3 genes.
The model file names no subsystems; reactions are grouped by the subsystem or pathway that their identifiers have in BiGG, VMH, KEGG or MetaCyc, so a group may be only a fragment of its pathway.

1. diacylglycerol kinase
   12dgr + atp => 12dag3p + adp + h  (cytoplasm)
   Genes: GSU2283

2. 1-acylglycerol-3-phosphate O-acyltransferase
   12dag3p + coa => 1ag3p + acoa  (cytoplasm)
   Genes: GSU3116 or GSU2072